Transport systems of one family in the Transporter Classification Database (Putative transport proteins).

Uncharacterized protein of 126 aas and 4 TMSs.
Example: UP of Candidatus Heimdallarchaeota archaeon LC-3
Protein: OLS24247 - OLS24247.1 hypothetical protein HeimC3_21460 - Candidatus Heimdallarchaeota archaeon LC_3 - 4 TMS

Uncharacterized protein of 132 aas and 4 TMSs
Example: UP of Methanobacterium congolense
Protein: WP_071907798.1 - hypothetical protein - Methanobacterium congolense - 4 TMS

Uncharacterized protein of 132 aas and 4 TMSs.
Example: UP of Methanofollis ethanolicus
Protein: WP_067047748.1 - hypothetical protein - Methanofollis ethanolicus - 4 TMS

Uncharacterized protein of 228 aas and 4 TMSs
Example: UP of Leptospira kobayashii
Protein: WP_109022125.1 - hypothetical protein - Leptospira kobayashii - 4 TMS

The entry described above is The Uncharacterized Archaeal/Bacterial 4 TMS (UAB4) Family (TC 9.B.337).